Pathway: coenzyme A biosynthesis
Organism: Staphylococcus aureus (strain MSSA476)

Class: Cofactor biosynthesis

Sub-pathway: CoA from (R)-pantothenate
Step 1 of 5: Type II pantothenate kinase, gene coaW (SAS2033), UniProt Q6G7I0, EC 2.7.1.33
  (R)-pantothenate + ATP = (R)-4'-phosphopantothenate + ADP + H(+) [RHEA:16373]
  Location: Cytoplasm
  Function: Catalyzes the phosphorylation of pantothenate (Pan), the first step in CoA biosynthesis.
Step 4 of 5: Phosphopantetheine adenylyltransferase, gene coaD (SAS1059), UniProt Q6GA90, EC 2.7.7.3
  (R)-4'-phosphopantetheine + ATP + H(+) = 3'-dephospho-CoA + diphosphate [RHEA:19801]
  Cofactors: Mg(2+)
  Location: Cytoplasm
  Function: Reversibly transfers an adenylyl group from ATP to 4'-phosphopantetheine, yielding dephospho-CoA (dPCoA) and pyrophosphate.
  Evidence for the pathway: by sequence model
Step 5 of 5: Dephospho-CoA kinase, gene coaE (SAS1616), UniProt Q6G8N8, EC 2.7.1.24
  3'-dephospho-CoA + ATP = ADP + CoA + H(+) [RHEA:18245]
  Location: Cytoplasm
  Evidence for the pathway: by sequence model
